Reaction: Diacylglycerol(plasmodium,C16:0,C18:0) + ATP = Phosphatidic acid(plasmodium,C16:0,C18:0) + ADP
Not balanced or not checked.
Compounds:
- Diacylglycerol(plasmodium,C16:0,C18:0) (MNXM1092764; biggM:dag_pf_16_0_18_0)
- ATP (MNXM3; chebi:30616), C10H12N5O13P3, charge -4, SMILES NC1=NC=NC2=C1N=CN2[C@@H]1O[C@H](COP(=O)([O-])OP(=O)([O-])OP(=O)([O-])[O-])[C@@H](O)[C@H]1O
- Phosphatidic acid(plasmodium,C16:0,C18:0) (MNXM1093596; biggM:pa_pf_16_0_18_0)
- ADP (MNXM40333; chebi:456216), C10H12N5O10P2, charge -3, SMILES NC1=NC=NC2=C1N=CN2[C@@H]1O[C@H](COP(=O)([O-])OP(=O)([O-])[O-])[C@@H](O)[C@H]1O

The same reaction in each source database:
- BiGG: ADP C10H12N5O10P2 + H+ + Phosphatidic acid(plasmodium,C16:0,C18:0) = ATP C10H12N5O13P3 + Diacylglycerol(plasmodium,C16:0,C18:0)

Names: Diacylglycerol Kinase(C16:0,C18:0)

Source identifiers: BiGG DAGK_16_0_18_0
MetaNetX MNXR155569
